Ligand: Prss2
Organism: Mus musculus
Protein name: Anionic trypsin-2

Receptors in cell-cell communication lists:
F2r (Proteinase-activated receptor 1): listed by CellChatDB v2, LIANA mouse consensus; PARs signalling; secreted signaling; KEGG: mmu04080
F2rl1 (Proteinase-activated receptor 2): listed by CellChatDB v2, LIANA mouse consensus; PARs signalling; secreted signaling; KEGG: mmu04080
F2rl2 (Proteinase-activated receptor 3): listed by CellChatDB v2, LIANA mouse consensus; PARs signalling; secreted signaling; KEGG: mmu04080
F2rl3 (Proteinase-activated receptor 4): listed by CellChatDB v2, LIANA mouse consensus; PARs signalling; secreted signaling; KEGG: mmu04080
Pard3 (Partitioning defective 3 homolog): listed by CellChatDB v2, LIANA mouse consensus; PARs signalling; secreted signaling; KEGG: mmu04080